Organism: Fusobacterium nucleatum subsp. nucleatum (strain ATCC 25586 / DSM 15643 / BCRC 10681 / CIP 101130 / JCM 8532 / KCTC 2640 / LMG 13131 / VPI 4355)

Sub-pathway: D-fructose 6-phosphate from N-acetylneuraminate
Step 1 of 5: N-acetylneuraminate lyase, gene nanA (FN1475), UniProt Q8RDN6, EC 4.1.3.3
  aceneuramate = aldehydo-N-acetyl-D-mannosamine + pyruvate [RHEA:23296] PMID:30387778
  Location: Cytoplasm
  Evidence for the pathway: by sequence model
Step 3 of 5: N-acetylmannosamine-6-phosphate 2-epimerase, gene nanE (FN1476), UniProt Q8RDN5, EC 5.1.3.9
  an N-acyl-D-mannosamine 6-phosphate => an N-acyl-D-glucosamine 6-phosphate [RHEA:23932] PMID:29969107
  aldehydo-N-acetyl-D-mannosamine 6-phosphate => N-acetyl-D-glucosamine 6-phosphate [RHEA:25257] PMID:29969107
  Function: Epimerase involved in the degradation of sialic acid (PubMed:29969107). Converts N-acetylmannosamine-6-phosphate (ManNAc-6-P) to N-acetylglucosamine-6-phosphate (GlcNAc-6-P) (PubMed:29969107).
  Evidence for the pathway: curator inference
Step 5 of 5: Glucosamine-6-phosphate deaminase, gene nagB (FN1143), UniProt Q8REG1, EC 3.5.99.6
  alpha-D-glucosamine 6-phosphate + H2O = beta-D-fructose 6-phosphate + NH4(+) [RHEA:12172]
  Evidence for the pathway: by sequence model

Pathway: N-acetylneuraminate degradation (amino-sugar metabolism) in Fusobacterium nucleatum subsp. nucleatum (strain ATCC 25586 / DSM 15643 / BCRC 10681 / CIP 101130 / JCM 8532 / KCTC 2640 / LMG 13131 / VPI 4355).
